Ptk7 (MGI:MGI:1918711)
Organism: Mus musculus
Type: Gene Ontology causal activity model

Annotated activities:
- Ptk7 acts causally upstream of or within kidney development [mutant phenotype: PMID 27002738]
- Ptk7 acts causally upstream of or within ventricular septum development [mutant phenotype: PMID 25807483]
- Ptk7 acts causally upstream of or within cochlea morphogenesis [mutant phenotype: PMID 20704721]
- Ptk7 acts causally upstream of or within heart development [mutant phenotype: PMID 25807483]
- Ptk7 acts causally upstream of or within establishment of epithelial cell apical/basal polarity (occurs in organ of Corti; occurs in auditory hair cell) [mutant phenotype: PMID 15229603]
- Ptk7 acts causally upstream of or within axis elongation [mutant phenotype: PMID 20704721]
- Ptk7 acts causally upstream of or within convergent extension [mutant phenotype: PMID 20704721]
- Ptk7 acts causally upstream of or within Wnt signaling pathway, planar cell polarity pathway (part of neural tube closure; occurs in central nervous system) [genetic interaction: PMID 20704721]
- Ptk7 acts causally upstream of or within neural tube closure [genetic interaction, mutant phenotype: PMID 15229603, PMID 20704721]
- Ptk7 acts causally upstream of or within wound healing (occurs in epidermis) [genetic interaction: PMID 20643356]
- Ptk7 acts causally upstream of or within coronary vasculature development [mutant phenotype: PMID 25807483]
- Ptk7 acts causally upstream of or within lung-associated mesenchyme development (results in development of lung) [mutant phenotype: PMID 20704721]
- Ptk7 acts causally upstream of or within establishment of planar polarity (occurs in organ of Corti) [mutant phenotype: PMID 20704721]
- Ptk7 acts causally upstream of or within not protein phosphorylation [direct assay: PMID 15019986]
- Ptk7 has not ATP binding [curator inference: PMID 15019986]
- Ptk7 has not kinase activity [direct assay: PMID 15019986]
- Ptk7 has not transmembrane receptor protein tyrosine kinase activity [direct assay: PMID 15019986]
Other statements:
- Ptk7 (located in cell-cell junction (part of inner ear)) [direct assay: PMID 20215345]
- Ptk7 (located in membrane) [direct assay: PMID 20704721]
- Ptk7 (located in plasma membrane) [direct assay: PMID 20215345]